Regulon: HTCS_Hya regulon
Species: Bacteroides plebeius DSM 17135
Database: RegPrecise 3
Biological process: Hyaluronan utilization; Chondroitin sulphate utilization
Effector: Hyaluronan; Chondroitin sulphate
Regulator family: [Other]
Regulator locus tag: BACPLE_00711
Regulog: HTCS_Hya - Bacteroidaceae
Regulator type: Transcription factor
Size: 5 genes in 1 operons
Method: comparative genomics reconstruction; positions are relative to the first gene's start codon

Regulated operons:
- susC_Hya-1-susD_Hya-1-hyaG-hyaL-BACPLE_00363. Site: TGAACTATTTT-(10)-TCTATAATAAA at -86 (score 7.5). Genes: susC_Hya-1 (BACPLE_00367): TonB-dependent outer membrane transporter of hyaluronan oligomers; susD_Hya-1 (BACPLE_00366): Outer membrane polysaccharide binding protein for hyaluronan oligomers; hyaG (BACPLE_00365): Endoglucanase (EC 3.2.1.4); hyaL (BACPLE_00364): Pectate lyase (EC 4.2.2.2); BACPLE_00363: Predicted envelope glycoprotein.
